Glucosinolate Biosynthesis (MetaCyc pathway class)

ModelSEED biochemistry holds 177 reactions in this class.

Broader classes: Nitrogen-Containing Glucoside Biosynthesis; Nitrogen-Containing Secondary Compound Biosynthesis; Secondary Metabolite Biosynthesis

Pathways whose reactions all fall in this class (10):
- aliphatic glucosinolate biosynthesis, side chain elongation cycle (30 reactions)
- glucosinolate biosynthesis from dihomomethionine (21 reactions)
- glucosinolate biosynthesis from hexahomomethionine (14 reactions)
- glucosinolate biosynthesis from homomethionine (19 reactions)
- glucosinolate biosynthesis from pentahomomethionine (14 reactions)
- glucosinolate biosynthesis from phenylalanine (15 reactions)
- glucosinolate biosynthesis from tetrahomomethionine (14 reactions)
- glucosinolate biosynthesis from trihomomethionine (16 reactions)
- glucosinolate biosynthesis from tryptophan (21 reactions)
- glucosinolate biosynthesis from tyrosine (13 reactions)